Glycerophospholipid metabolism in Streptococcus equi subsp. zooepidemicus (strain H70)

Class: Membrane lipid metabolism

Member: Glycerol-3-phosphate dehydrogenase [NAD(P)+], gene gpsA (SZO_17500), UniProt C0MFI2, EC 1.1.1.94
  dihydroxyacetone phosphate + NADH + H(+) => sn-glycerol 3-phosphate + NAD(+) [RHEA:11092]
  dihydroxyacetone phosphate + NADPH + H(+) => sn-glycerol 3-phosphate + NADP(+) [RHEA:11096]
  Location: Cytoplasm
  Evidence for the pathway: by sequence model
